Pathway figure: PKM2 activity is controlled by a tight regulatory network at the transcriptional, proteomic and metabolic level
Paper: Cancer metabolism meets systems biology: Pyruvate kinase isoform PKM2 is a metabolic master regulator. Fabian V. Filipp. J Carcinog. 2013;12:14. PMC3746496, F2
Automatic matches of the figure's words to Homo sapiens gene names (unchecked): EGFR, STAT3, HIF1A, CCND1, CTNNB1, GLS

Caption: PKM2 activity is controlled by a tight regulatory network at the transcriptional, proteomic and metabolic level. (a) Upon EGFR activation parallel signaling pathways initiate transcription of c-MYC and HIF1a. Since PKM2 is both, transcriptional target and transcriptional coactivator, parallel in combination with forward control initiates and amplifies the signal. (b) Post - translational modifications control the equilibrium between metabolically active tetramer (PKM2)4 and transcriptional active dimer (PKM2)2 with protein kinase activity. In the nucleus PKM2 serves as coactivator of glycolytic genes including itself. This further amplifies the signal. (c) A network of feedback mechanisms provides a metabolic phenotype that is robust against perturbations. The combination of positive and negative feedback control guarantees stable flux through the glycolytic pathway with PKM2 as terminal master regulator. PKM2 transcript, protein tetramer, and metabolic activity are highlighted in blue. The gate keeping pyruvate dehydrogenase (PDH) reaction between cytosol and mitochondria is negatively regulated by pyruvate dehydrogenase kinase (PDK) and labeled in grey. Genes are displayed in Italic. Enzymes are abbreviated in uppercase as enolase (ENO), glucose transporter (GLUT), hexokinase (HK), lactate dehydrogenase (LDH), glutaminase (GLS), PDH, PDK, PKM2. Metabolites are abbreviated in lowercase as acetyl - CoA (aco), alanine (ala), adenosine triphosphate (atp), fructose - 1,6 - bisphosphatase (fbp), fructose - 6 - phosphatase (f6p), glucose - 6 - phosphate (g6p), lactate (lac), phosphoenol pyruvate (pep), 3 - phosphoglycerate (3pg), pyruvate (pyr), reactive oxygen species (ros), ribose - 5 - phosphate (r5p), succinylaminoimidazolecarboxamide ribose - 5 - phosphate (saicar), serine (ser).
